Differences in signaling pathway activation with lung stretch with mechanical ventilation with and without hyperoxia
Hyperoxia increases ventilator-induced lung injury via mitogen-activated protein kinases: a prospective, controlled animal experiment. Li-Fu Li, et al. Crit Care. 2007;11(1):R25-R25. PMC2151853, Figure 10

Differences in signaling pathway activation with lung stretch with mechanical ventilation with and without hyperoxia. Activation of the JNK pathway was involved in ventilator-induced neutrophil infiltration, cytokine production, and microvascular permeability with and without hyperoxia. Both ERK and JNK were involved in airway epithelial cell apoptosis with and without hyperoxia. The major difference in the signaling pathway activation was that ERK1/2 activation was involved in increased MIP-2 production and neutrophil infiltration only in mice exposed to high-tidal volume ventilation with hyperoxia, and not in mice exposed to high-tidal volume ventilation without hyperoxia. JNK activation was involved with and without hyperoxia. ERK, extracellular signal-regulated kinase; JNK, c-Jun NH2-terminal kinase; MIP-2, macrophage inflammatory protein-2.

Candidate Homo sapiens genes, from OCR of the figure and alias matching: MAPK8, MAPK3, MAPK9, MAPK1, MAPK10
